Pathway: selenocysteinyl-tRNA(Sec) biosynthesis
Organism: Pseudomonas putida (strain ATCC 700007 / DSM 6899 / JCM 31910 / BCRC 17059 / LMG 24140 / F1)

Class: Aminoacyl-tRNA biosynthesis

Sub-pathway: L-seryl-tRNA(Sec) from L-serine and tRNA(Sec)
Step 1 of 1: Serine--tRNA ligase, gene serS (Pput_1833), UniProt A5W1H6, EC 6.1.1.11
  tRNA(Ser) + L-serine + ATP = L-seryl-tRNA(Ser) + AMP + diphosphate + H(+) [RHEA:12292]
  tRNA(Sec) + L-serine + ATP = L-seryl-tRNA(Sec) + AMP + diphosphate + H(+) [RHEA:42580]
  Location: Cytoplasm
  Evidence for the pathway: by sequence model

Sub-pathway: selenocysteinyl-tRNA(Sec) from L-seryl-tRNA(Sec) (bacterial route)
Step 1 of 1: L-seryl-tRNA(Sec) selenium transferase, gene selA (Pput_0527), UniProt A5VXT7, EC 2.9.1.1
  L-seryl-tRNA(Sec) + selenophosphate + H(+) = L-selenocysteinyl-tRNA(Sec) + phosphate [RHEA:22728]
  Cofactors: pyridoxal 5'-phosphate
  Location: Cytoplasm
  Evidence for the pathway: by sequence model
